Interactome of the molecular systems architecture of the NMJ microenvironment involved in ALS pathogenesis
A molecular systems architecture of neuromuscular junction in amyotrophic lateral sclerosis. V. A. Shiva Ayyadurai, et al. NPJ Syst Biol Appl. 2025;11(NA). PMC11914587, F3

Molecular pathways interact across the NMJ as well as across multiple cell types: motor neuron, Schwann cell, oligodendrocyte, microglia, astrocyte, endothelial cell, and skeletal muscle. Large rounded rectangle represents a cell; double-sided orange rectangle represents a molecular pathway within a cell; black arrow represents signal propagation; red flat arrow represents inhibition of signal propagation; small dark blue rectangle represents a protein or enzyme; small pink rectangle represents mutated protein/enzyme; dark green oval represents small molecules. IL-1β Interleukin 1 β, IL-6 Interleukin 6, TNF-α Tumor necrosis factor α, NLRP3 nucleotide-binding domain, leucine-rich–containing family, pyrin domain–containing-3, ATP Adenosine triphosphate, ROS Reactive oxygen species, TGF-β Transforming growth factor beta, SARM1 Sterile alpha and TIR motif containing 1, Rho Rat sarcoma homolog family member, ROCK Rho-associated protein kinase, NADPH nicotinamide adenine dinucleotide phosphate hydrogen, ID1 Inhibitor of differentiation or DNA binding-1, BMP Bone morphogenetic protein, MuSK Muscle-specific kinase, ER Endoplasmic reticulum, TWEAK Tumor necrosis factor-like weak inducer of apoptosis, Fn14 Fibroblast growth factor-inducible 14, MMP-9 Matrixmetalloprotease 9, TDP-43 Trans-activation response DNA binding protein 43, Ach Acetylcholine, NMDA N-methyl D-aspartate, AMPA α-amino-3-hydroxy- 5-methyl-4-isoxazole propionic acid, FUS Fused in sarcoma, Nrf2 Nuclear factor erythroid 2-related factor 2, PGAM5 Phosphoglycerate mutase family member 5, DRP1 Dynamin related protein 1, SOD1 Superoxide dismutase 1, UBQLN2 Ubiquilin-2, EAAT2 Excitatory amino acid transporter, DJ-1 Protein deglycase DJ-1, C9orf72 Chromosome 9 open reading frame 72, MuRF-1 Muscle Ring-Finger Protein-1

Possible Homo sapiens genes, matched automatically to the figure's text: SARM1, RHO, FUS, SEMA3A, UBQLN2, C9orf72
